Organism: Pseudomonas aeruginosa PAO1
Location: Cytoplasmic
General function: protein maturation
Specific function: GTPase activity, zinc ion binding

Protein: urease accessory protein UreG (ureG, PA4893)